Curated chemical-gene interactions, Comparative Toxicogenomics Database
Organism: Canis lupus familiaris

Interactions in context:
- the compound binds to and results in increased activity of CHRM1 protein (PMID 21682298)

Compound: 1-((4-cyano-4-pyridin-2-ylpiperidin-1-yl)methyl)-4-oxo-4H-quinolizine-3-carboxylic acid (MeSH C561237)
